Caption: Ca2+ entry is mediated by two independent Ca2+ channels at the PM, a nifedipine-sensitive channel (NSC) and TgTRPPL-2. TgTRPPL-2 is a cation-permeable channel that mediates Ca2+ entry at the PM by a pathway that is activated by high [Ca2+] and can be inhibited by broad transient receptor potential inhibitors like anthranilic acid and benzamil. TgA1 is shown as the PM Ca2+ ATPase that pumps Ca2+ outside the cell. TgTRPPL-2 also localizes to the endoplasmic reticulum (ER) where it may function as a Ca2+ efflux channel. Increase in cytosolic [Ca2+] can modulate TgTRPPL-2 by allowing the channel to open for longer time, thus allowing more Ca2+ to enter the cell. Also shown is the IP3-responsive channel in the ER. The molecular identity of this channel is not known. Ca2+ activates the phosphatidyl inositol phospholipase C (PLC), which is also activated through protein kinase G signaling. PLC synthesizes IP3, which stimulates Ca2+ release from the ER.
Paper: Calcium signaling through a transient receptor channel is important for Toxoplasma gondii growth. Karla Marie Márquez-Nogueras, et al. eLife. 2021;10:e63417. PMC8216714, F8
Pathway figure: The role of TgTRPPL-2 in Ca2+influx into the cytosol of T. gondii
